MNXR203285: reaction in the MetaNetX namespace

Reaction: S-adenosyl-L-homocysteine + mescaline + H(+) = S-adenosyl-L-methionine + 4-hydroxy-3,5-dimethoxyphenethylamine
Mass and charge balanced.
Compounds:
- S-adenosyl-L-homocysteine (MNXM1102167; chebi:57856), C14H20N6O5S, charge 0, SMILES NC1=NC=NC2=C1N=CN2[C@@H]1O[C@H](CSCC[C@H]([NH3+])C(=O)[O-])[C@@H](O)[C@H]1O
- mescaline (MNXM12238; chebi:231762), C11H18NO3, charge 1, SMILES COC1=CC(CC[NH3+])=CC(OC)=C1OC
- H(+) (MNXM1; mnx:PROTON), H, charge 1, SMILES [H+]
- S-adenosyl-L-methionine (MNXM1363767; chebi:59789), C15H23N6O5S, charge 1, SMILES C[S+](CC[C@H]([NH3+])C(=O)[O-])C[C@H]1O[C@@H](N2C=NC3=C2N=CN=C3N)[C@H](O)[C@@H]1O
- 4-hydroxy-3,5-dimethoxyphenethylamine (MNXM1411830; chebi:231768), C10H16NO3, charge 1, SMILES COC1=CC(CC[NH3+])=CC(OC)=C1O

The same reaction in each source database:
- Rhea 81059: 4-hydroxy-3,5-dimethoxyphenethylamine + S-adenosyl-L-methionine = mescaline + S-adenosyl-L-homocysteine + H(+)
